A KEGG ortholog group

Pathways
- Cytokine-cytokine receptor interaction (map04060)
- JAK-STAT signaling pathway (map04630)
- Intestinal immune network for IgA production (map04672)
- Human T-cell leukemia virus 1 infection (map05166)
- Pathways in cancer (map05200)

Functional classification
- KEGG Orthology (KO) > Brite Hierarchies > Protein families: signaling and cellular processes > Cytokine receptors
- KEGG Orthology (KO) > Brite Hierarchies > Protein families: signaling and cellular processes > CD molecules
- Cytokine receptors > Interleukin receptor families > IL2 receptor family
- CD molecules > Proteins

The ortholog described above: interleukin 15 receptor alpha
KEGG ortholog K05074
Symbol: IL15RA, CD215

Genes in model organisms
- Homo sapiens (human): IL15RA
- Mus musculus (house mouse): Il15ra
- Rattus norvegicus (rat): Il15ra

References
- Anderson DM et al. Functional characterization of the human interleukin-15 receptor alpha chain and close linkage of IL15RA and IL2RA genes. J Biol Chem 270:29862-9 (1995) PMID:8530383
